Signed pathway graph from NCI-PID. Organism: Homo sapiens.

- Gamma Secretase activates or gives rise to (+) SDC3
- MMPs activates or gives rise to (+) SDC3
- Mesoderm Cell promotes (+) limb bud formation (process)
- PKC activates or gives rise to (+) SDC3
- Schwann Cell activates or gives rise to (+) SDC3
- SDC3 activates or gives rise to (+) SDC3
- Syndecan-3/Neurocan is a complex of NCAN, SDC3
- Syndecan-3/Neurocan promotes (+) neuron projection morphogenesis (process)
- Syndecan-3/AgRP is a complex of AGRP, SDC3
- Syndecan-3/AgRP/MC4R is a complex of POMC, MC4R, Syndecan-3/AgRP
- Syndecan-3/AgRP/MC4R promotes (+) Food Intake and Energy Homeostasis Pathway (process)
- alpha-MSH/MC4R is a complex of POMC, MC4R, Syndecan-3/AgRP
- FGFR/FGF/Syndecan-3 is a complex of FGFR/FGF, SDC3
- FGFR/FGF/Syndecan-3 promotes (+) limb bud formation (process)
- Syndecan-3/CASK is a complex of CASK, SDC3
- Syndecan-3/EGFR is a complex of EGFR, SDC3
- Syndecan-3/Fyn/Cortactin is a complex of Fyn/Cortactin, SDC3
- Syndecan-3/Fyn/Cortactin promotes (+) long-term memory (process)
- Syndecan-3/IL8 is a complex of Rheumatoid Arthritis, IL8, SDC3
- Syndecan-3/IL8 promotes (+) positive regulation of leukocyte migration (process)
- Syndecan-3/Src/Cortactin is a complex of PTN, Src/Cortactin, SDC3
- Syndecan-3/Src/Cortactin promotes (+) neuron projection morphogenesis (process)

Genes (10): AGRP, CASK, CXCL8, EGFR, MC4R, NCAN, POMC, PRRT2, PTN, SDC3

Pathway: Syndecan-3-mediated signaling events